Reaction: Pyruvate + NADH + H+ + D-Histidine nicotianamine <-> NAD+ + H2O + Staphylopine (SABIO-RK)

Staphylococcus aureus: staphylopine dehydrogenase (EC 1.5.1.52), cntM (A0A0H3JT80). Source: Staphylopine, pseudopaline, and yersinopine dehydrogenases: A structural and kinetic analysis of a new functional class of opine dehydrogenase (PMID 29618515).
  NADH + Pyruvate + H+ + D-Histidine nicotianamine => H2O + NAD+ + Staphylopine; rate law Michaelis-Menten; recombinant; 22 °C; concentration(NADH) 0.0004 M, concentration(Pyruvate) 0.002 M, kcat 0.009 ± 0.002 s^-1, concentration(unknown compound) 2e-06 M